Protein: Tph1 (tryptophan hydroxylase 1)
Species: Rattus norvegicus
Database: PhosphoSitePlus regulatory sites
Protein type: Amino Acid Metabolism - tryptophan; EC 1.14.16.4; Oxidoreductase
UniProt: P09810

Modified sites with a known effect (1):
- S58 phosphorylation: RKSKRRNsEFEIFVD | function: enzymatic activity, induced | PMID 9109552
